L-methionine salvage cycle
Source: HumanCyc, through Pathway Commons. Organism: Homo sapiens.
Genes (10): ADI1, APIP, ENOPH1, KYAT1, MAT1A, MAT2A, MAT2B, MRI1, MTAP, SRM
Small molecules (21): 1,4-butanediammonium; 1-hydroxy-5-(methylthio)-3-oxopent-1-en-2-olate; 2-hydroxy-5-(methylsulfanyl)-3-oxopent-1-enyl phosphate; 2-oxoglutaramate; 2-oxoglutarate(2-); 4-methylthio-2-oxobutanoate; 5'-S-methyl-5'-thioadenosine; 5'-chloroformycin; 5-(methylsulfanyl)-2,3-dioxopentyl phosphate(2-); L-glutamine zwitterion; L-methionine zwitterion; S-adenosyl-L-methionine zwitterion; S-adenosylmethioninaminium; S-methyl-5-thio-D-ribulose 1-phosphate(2-); S-methyl-5-thio-alpha-D-ribose 1-phosphate(2-); Thr-Asn-His; adenine; ammonium; formate; hydrogenphosphate; spermidine(3+)
Pathway Commons derived these pairs by rule from the database's reactions. Any PMIDs belong to those reactions, and may not test the pair.

Binary relations derived from the pathway's reactions:
- Each of Thr-Asn-His, 5'-chloroformycin affects MTAP [PMID 8687427].
- ADI1 catalyses a step that precedes the step catalysed by KYAT1.
- APIP catalyses a step that precedes the step catalysed by ENOPH1 [PMID 15843022, 24367089].
- ENOPH1 catalyses a step that precedes the step catalysed by ADI1 [PMID 15843022, 17786183].
- KYAT1 catalyses a step that precedes the step catalysed by MAT1A, MAT2A, MAT2B [PMID 9175157].
- MRI1 catalyses a step that precedes the step catalysed by APIP [PMID 24367089].
- MTAP catalyses a step that precedes the step catalysed by MRI1 [PMID 8687427].
- SRM catalyses a step that precedes the step catalysed by MTAP [PMID 2069720, 2543672, 2730590, 3091600, 6785752, 8343131 and 3 more].
- 4-methylthio-2-oxobutanoate is consumed under control of KYAT1.
- Each of 5'-S-methyl-5'-thioadenosine, hydrogenphosphate is consumed under control of MTAP [PMID 2543672, 3091600, 6785752, 8687427, 16000004, 22464254].
- Each of 1,4-butanediammonium, S-adenosylmethioninaminium is consumed under control of SRM [PMID 2069720, 2730590, 8343131].
- 2-hydroxy-5-(methylsulfanyl)-3-oxopent-1-enyl phosphate is consumed under control of ENOPH1.
- L-methionine zwitterion is consumed under control of MAT1A [PMID 8770875, 9175157, 9482646, 10514445, 10644686, 12163696]; MAT2A, MAT2B [PMID 9175157, 10514445, 10644686, 12163696].
- L-glutamine zwitterion is consumed under control of KYAT1 [PMID 7883047, 8294935, 15364907, 19338303].
- S-methyl-5-thio-alpha-D-ribose 1-phosphate(2-) is consumed under control of MRI1.
- S-methyl-5-thio-D-ribulose 1-phosphate(2-) is consumed under control of APIP [PMID 24367089].
- 1-hydroxy-5-(methylthio)-3-oxopent-1-en-2-olate is consumed under control of ADI1 [PMID 17786183].
- 5-(methylsulfanyl)-2,3-dioxopentyl phosphate(2-) is consumed under control of ENOPH1 [PMID 15843022].
- 4-methylthio-2-oxobutanoate is used to produce 2-oxoglutaramate; L-methionine zwitterion [PMID 11443076].
- 2-oxoglutaramate is used to produce 4-methylthio-2-oxobutanoate, L-glutamine zwitterion; 2-oxoglutarate(2-), ammonium [PMID 319948, 894284, 3003502, 4436326, 5114531].
- Each of 5'-S-methyl-5'-thioadenosine, hydrogenphosphate is used to produce S-methyl-5-thio-alpha-D-ribose 1-phosphate(2-), adenine [PMID 2543672, 3091600, 6785752, 16000004, 22464254].
- 1,4-butanediammonium is used to produce 5'-S-methyl-5'-thioadenosine, spermidine(3+) [PMID 2069720, 8343131].
- 2-hydroxy-5-(methylsulfanyl)-3-oxopent-1-enyl phosphate is used to produce 1-hydroxy-5-(methylthio)-3-oxopent-1-en-2-olate.
- S-adenosylmethioninaminium is used to produce 5'-S-methyl-5'-thioadenosine [PMID 2069720, 7546290, 8343131]; spermidine(3+) [PMID 2069720, 8343131].
- L-methionine zwitterion is used to produce 4-methylthio-2-oxobutanoate, L-glutamine zwitterion; S-adenosyl-L-methionine zwitterion [PMID 9175157, 10514445, 10644686, 12163696].
- L-glutamine zwitterion is used to produce 2-oxoglutaramate, L-methionine zwitterion.
- S-methyl-5-thio-alpha-D-ribose 1-phosphate(2-) is used to produce S-methyl-5-thio-D-ribulose 1-phosphate(2-) [PMID 2543672, 19620624].
- S-methyl-5-thio-D-ribulose 1-phosphate(2-) is used to produce 5-(methylsulfanyl)-2,3-dioxopentyl phosphate(2-) [PMID 2543672].
- 1-hydroxy-5-(methylthio)-3-oxopent-1-en-2-olate is used to produce 4-methylthio-2-oxobutanoate, formate [PMID 17786183].
- 5-(methylsulfanyl)-2,3-dioxopentyl phosphate(2-) is used to produce 2-hydroxy-5-(methylsulfanyl)-3-oxopent-1-enyl phosphate.
- S-adenosyl-L-methionine zwitterion is used to produce S-adenosylmethioninaminium [PMID 10029540, 11583147].
- ADI1 controls production of 4-methylthio-2-oxobutanoate, formate [PMID 17786183].
- APIP controls production of 5-(methylsulfanyl)-2,3-dioxopentyl phosphate(2-) [PMID 24367089].
- ENOPH1 controls production of 2-hydroxy-5-(methylsulfanyl)-3-oxopent-1-enyl phosphate; 1-hydroxy-5-(methylthio)-3-oxopent-1-en-2-olate [PMID 15843022].
- KYAT1 controls production of 2-oxoglutaramate [PMID 7883047]; L-methionine zwitterion.
- Each of MAT1A, MAT2A, MAT2B controls production of S-adenosyl-L-methionine zwitterion [PMID 9175157, 10514445, 10644686, 12163696].
- MRI1 controls production of S-methyl-5-thio-D-ribulose 1-phosphate(2-).
- MTAP controls production of S-methyl-5-thio-alpha-D-ribose 1-phosphate(2-), adenine [PMID 2543672, 3091600, 6785752, 8687427, 16000004, 22464254].
- SRM controls production of 5'-S-methyl-5'-thioadenosine, spermidine(3+) [PMID 2069720, 2730590, 8343131].
- 4-methylthio-2-oxobutanoate reacts with L-glutamine zwitterion.
- 2-oxoglutaramate reacts with L-methionine zwitterion.
- 5'-S-methyl-5'-thioadenosine reacts with hydrogenphosphate [PMID 2543672, 3091600, 6785752, 16000004, 22464254].
- 1,4-butanediammonium reacts with S-adenosylmethioninaminium [PMID 2069720, 8343131].
- Found in complexes with one another: MAT2A, MAT2B [PMID 14681455, 25075345].